Drug: Belrestotug (USAN)
KEGG drug D12348

Properties:
- Formula: C6468H10024N1726O2017S44
- Exact mass: 145556.2578
- Mol weight: 145646.09
- Type: Peptide Monoclonal antibody
- Sequence: (Heavy chain) QVQLVQSGAE VKKPGASVKV SCKASGYTFT SYYMHWVRQA PGQGLEWMGV IGPSGASTSY AQKFQGRVTL TRDTSTSTVY MELSSLRSED TAVYYCARDH SDYWSGIMEV WGQGTTVTVS SASTKGPSVF PLAPSSKSTS GGTAALGCLV KDYFPEPVTV SWNSGALTSG VHTFPAVLQS SGLYSLSSVV TVPSSSLGTQ TYICNVNHKP SNTKVDKKVE PKSCDKTHTC PPCPAPELLG GPSVFLFPPK PKDTLMISRT PEVTCVVVDV SHEDPEVKFN WYVDGVEVHN AKTKPREEQY NSTYRVVSVL TVLHQDWLNG KEYKCKVSNK ALPAPIEKTI SKAKGQPREP QVYTLPPSRD ELTKNQVSLT CLVKGFYPSD IAVEWESNGQ PENNYKTTPP VLDSDGSFFL YSKLTVDKSR WQQGNVFSCS VMHEALHNHY TQKSLSLSPG K (Light chain) EIVLTQSPGT LSLSPGERAT LSCRASQSVR SSYLAWYQQK PGQAPRLLIY GASSRATGIP DRFSGSGSGT DFTLTISRLE PEDFAVYYCQ QYFSPPWTFG GGTKVEIKRT VAAPSVFIFP PSDEQLKSGT ASVVCLLNNF YPREAKVQWK VDNALQSGNS QESVTEQDSK DSTYSLSSTL TLSKADYEKH KVYACEVTHQ GLSSPVTKSF NRGEC (Disulfide bridge: H22-H96, H148-H204, H224-L215, H230-H'230, H233-H'233, H265-H325, H371-H429, H'22-H'96, H'148-H'204, H'224-L'215, H'265-H'325, H'371-H'429, L23-L89, L135-L195, L'23-L'195)

Efficacy:
- Antineoplastic, Immune checkpoint inhibitor, Anti-TIGIT receptor antibody

Targets:
- TIGIT

Pathways of the targets:
- Cell adhesion molecules (hsa04514)

Class:
- Antineoplastic
- DG02938  Immune checkpoint inhibitor

Classification:
- Drug groups > Antineoplastic > DG02938  Immune checkpoint inhibitor
- Target-based classification of drugs > Cell surface molecules and ligands > Other cell surface molecules > Immune checkpoints > TIGIT

Cross-references:
- CAS: 2574438-65-4
- PubChem: 497620761
